Kotte2010_Ecoli_Metabolic_Adaption (BioModels BIOMD0000000244)

Organism: Escherichia coli
Publication: PMID 20212527
Annotated as: GO:0006083, GO:0006094, GO:0006097, GO:0006096, GO:0008965, GO:0045734, GO:0010906

This is the model described in: Bacterial adaptation through distributed sensing of metabolic fluxes
Oliver Kotte, Judith B Zaugg and Matthias Heinemann;Mol Sys Biol2010;6:355. doi:10.1038/msb.2010.10;
Abstract:
The recognition of carbon sources and the regulatory adjustments to recognized changes are of particular importance for bacterial survival in fluctuating environments. Despite a thorough knowledge base of Escherichia coli's central metabolism and its regulation, fundamental aspects of the employed sensing and regulatory adjustment mechanisms remain unclear. In this paper, using a differential equation model that couples enzymatic and transcriptional regulation of E. coli's central metabolism, we show that the interplay of known interactions explains in molecular-level detail the system-wide adjustments of metabolic operation between glycolytic and gluconeogenic carbon sources. We show that these adaptations are enabled by an indirect recognition of carbon sources through a mechanism we termed distributed sensing of intracellular metabolic fluxes. This mechanism uses two general motifs to establish flux-signaling metabolites, whose bindings to transcription factors form flux sensors. As these sensors are embedded in global feedback loop architectures, closed-loop self-regulation can emerge within metabolism itself and therefore, metabolic operation may adapt itself autonomously (not requiring upstream sensing and signaling) to fluctuating carbon sources.
In its current form this SBML model is parametrized for the glucose to acetate transition and to simulate the extended diauxic shift as shown in figure 3 and scenario 6 of the attached matlab file. In this scenario the cells first are grown from an OD600 (BM) of 0.03 with a starting glucose concentration of 0.5 g/l for 8.15 h (29340 sec). Then a medium containing 5 g/l acetate is inoculated with these cells to an OD600 of 0.03 and grown for another 19.7 hours (70920 sec). Finally the cells are shifted to a medium containing both glucose and acetate at a concentration of 3 g/l with a starting OD600 of 0.0005.
The shifts where implemented using events triggering at the times determined by the parameters shift1 and shift2 (in hours). To simulate other scenarios the initial conditions need to be changed as described in the supplemental materials (supplement 1)
The original SBML model and the MATLAB file used for the calculations can be down loaded as supplementary materials of the publication from the MSB website. (supplement 2).
The units of the external metabolites are in [g/l], those of the biomass in optical density,OD600, taken as dimensionless, and [micromole/(gramm dry weight)] for all intracellular metabolites. As the latter cannot be implemented in SBML, it was chosen to be micromole only and the units of the parameters are left mostly undefined.

Compartments: Environment (size 1) GO:0005576; Cell (size 1) GO:0005623

Species
- BM: in Environment; initial 0.03
- ACT: in Environment; initial 0; CHEBI:15366; KEGG C00033
- GLC: in Environment; initial 4.8; CHEBI:17234; KEGG C00293
- ACoA: in Cell; initial 0.351972; CHEBI:15351; KEGG C00024
- AKG: in Cell; initial 0.191191; CHEBI:16810; KEGG C00026
- cAMP: in Cell; initial 0.202804; CHEBI:17489; KEGG C00575
- FBP: in Cell; initial 6.57504; CHEBI:16905; KEGG C00354
- G6P: in Cell; initial 1.90814; CHEBI:14314; KEGG C00092
- GLX: in Cell; initial 5.70593e-09; CHEBI:16891; KEGG C00048
- ICT: in Cell; initial 0.00140812; CHEBI:30887; KEGG C00311
- MAL: in Cell; initial 3.27878; CHEBI:30796; KEGG C00497
- OAA: in Cell; initial 0.0505354; CHEBI:30744; KEGG C00036
- PEP: in Cell; initial 0.210456; CHEBI:18021; KEGG C00074
- PG3: in Cell; initial 5.72098; CHEBI:17794; KEGG C00197
- PYR: in Cell; initial 0.863278; CHEBI:32816; KEGG C00022
- AceA: in Cell; initial 0.00472323; UniProt P0A9G6 aceA
- AceB: in Cell; initial 0.00141697; UniProt Q8X609
- AceK: in Cell; initial 0.000141697; UniProt P11071 aceK
- Acoa2act: in Cell; initial 0.001
- Acs: in Cell; initial 0.00109622; UniProt P27550 acs
- Akg2mal: in Cell; initial 0.00102685
- CAMPdegr: in Cell; initial 0.001
- Cya: in Cell; initial 0.001; UniProt P00936 cyaA
- Emp: in Cell; initial 0.0115156
- Eno: in Cell; initial 0.0115528; UniProt P0A6P9 eno
- Fdp: in Cell; initial 0.000157492; UniProt P00637 FBP1
- GltA: in Cell; initial 0.00102961; UniProt P0ABH7 gltA
- Icd: in Cell; initial 0.00429079; UniProt P08200 icd
- Icd_P: in Cell; initial 0.000220477; UniProt P08200 icd
- Mdh: in Cell; initial 0.00345727; UniProt P61889 mdh
- Me: in Cell; initial 0.000999714; UniProt P76558 maeB
- PckA: in Cell; initial 0.00229089; UniProt Q8GH15
- Pdh: in Cell; initial 0.0046474; UniProt P0AFG8 aceE
- PfkA: in Cell; initial 0.000143816; UniProt P06999 pfkB
- Ppc: in Cell; initial 0.000999714; UniProt Q9XHC7
- PpsA: in Cell; initial 0.000987493; UniProt B5Z9Q0
- PykF: in Cell; initial 0.00597717; UniProt P0AD61 pykF
- Cra: in Cell; initial 0.000299098; UniProt P0ACP1 cra
- CraFBP: in Cell; initial 0.0069909; CHEBI:16905; UniProt P0ACP1 cra
- Crp: in Cell; initial 0.00594327; UniProt P0ACJ8 crp
- CrpcAMP: in Cell; initial 0.00134673; CHEBI:17489; UniProt P0ACJ8 crp
- IclR: in Cell; initial 0.00729; UniProt P16528 iclR
- PdhR: in Cell; initial 0.00116381; UniProt P0ACM1 pdhR
- PdhRPYR: in Cell; initial 0.00612619; CHEBI:32816; UniProt P0ACM1 pdhR
- EIIA: in Cell; initial 0.0964771; GO:0009401; UniProt P00550 mtlA
- EIIA_P: in Cell; initial 0.00352292; GO:0009401; UniProt P00550 mtlA
- EIICB: in Cell; initial 0.003; GO:0009401; UniProt P00550 mtlA

Reactions
1. bm_ACoA: ACoA => (nothing)
   modifiers: ACT (raises the rate), GLC (raises the rate)
   rate = k_bm_ACoA * ACoA
2. bm_AKG: AKG => (nothing)
   modifiers: ACT (raises the rate), GLC (raises the rate)
   rate = k_bm_AKG * AKG
3. bm_G6P: G6P => (nothing)
   modifiers: ACT (raises the rate), GLC (raises the rate)
   rate = k_bm_G6P * G6P
4. bm_OAA: OAA => (nothing)
   modifiers: ACT (raises the rate), GLC (raises the rate)
   rate = k_bm_OAA * OAA
5. bm_PEP: PEP => (nothing)
   modifiers: ACT (raises the rate), GLC (raises the rate)
   rate = k_bm_PEP * PEP
6. bm_PG3: PG3 => (nothing)
   modifiers: ACT (raises the rate), GLC (lowers the rate)
   rate = k_bm_PG3 * PG3
7. bm_PYR: PYR => (nothing)
   modifiers: ACT (raises the rate), GLC (lowers the rate)
   rate = k_bm_PYR * PYR
8. pts_r1: PEP + EIIA <=> PYR + EIIA_P
   rate = pts_k1 * PEP * EIIA - pts_km1 * PYR * EIIA_P
   GO:0006468, GO:0009401
9. pts_r4: EIIA_P => G6P + EIIA
   modifiers: EIICB (raises the rate), GLC (raises the rate)
   rate = pts_k4 * EIICB * EIIA_P * GLC / ((pts_KEIIA + EIIA_P) * (pts_Kglc + GLC))
   GO:0006470, GO:0009401
10. e_AceK_Ki: Icd => Icd_P
   modifiers: AKG (lowers the rate), AceK (raises the rate), GLX, ICT (lowers the rate), OAA (lowers the rate), PEP (lowers the rate), PG3 (lowers the rate), PYR (lowers the rate)
   rate = AceK * e_AceK_kcat_ki * Icd / e_AceK_Kicd * (1 + Icd / e_AceK_Kicd)^(e_AceK_n - 1) / ((1 + Icd / e_AceK_Kicd)^e_AceK_n + e_AceK_L * (1 + ICT / e_AceK_Kict + GLX / e_AceK_Kglx + OAA / e_AceK_Koaa + AKG / e_AceK_Kakg + PEP / e_AceK_Kpep + PG3 / e_AceK_Kpg3 + PYR / e_AceK_Kpyr)^e_AceK_n)
   GO:0006468
11. e_AceK_Ph: Icd_P => Icd
   modifiers: AKG (raises the rate), AceK (raises the rate), OAA (raises the rate), PEP (raises the rate), PG3 (raises the rate), PYR (raises the rate)
   rate = AceK * e_AceK_kcat_ph * Icd_P / e_AceK_Kicd_P * (1 + Icd_P / e_AceK_Kicd_P)^(e_AceK_n - 1) / ((1 + Icd_P / e_AceK_Kicd_P)^e_AceK_n + e_AceK_L / (1 + OAA / e_AceK_Koaa + AKG / e_AceK_Kakg + PEP / e_AceK_Kpep + PG3 / e_AceK_Kpg3 + PYR / e_AceK_Kpyr)^e_AceK_n)
   GO:0006470
12. tf_Cra: Cra <=> CraFBP
   modifier: FBP (raises the rate)
   rate = tf_Cra_scale * ((Cra + CraFBP) * FBP^tf_Cra_n / (FBP^tf_Cra_n + tf_Cra_kfbp^tf_Cra_n) - CraFBP)
   GO:0043234
13. tf_Crp: Crp <=> CrpcAMP
   modifier: cAMP (raises the rate)
   rate = tf_Crp_scale * ((Crp + CrpcAMP) * cAMP^tf_Crp_n / (cAMP^tf_Crp_n + tf_Crp_kcamp^tf_Crp_n) - CrpcAMP)
   GO:0043234
14. tf_PdhR: PdhR <=> PdhRPYR
   modifier: PYR (raises the rate)
   rate = tf_PdhR_scale * ((PdhR + PdhRPYR) * PYR^tf_PdhR_n / (PYR^tf_PdhR_n + tf_PdhR_kpyr^tf_PdhR_n) - PdhRPYR)
   GO:0043234
15. e_AceA: ICT => AKG + GLX
   modifiers: AceA (raises the rate), PEP (lowers the rate), PG3 (lowers the rate)
   rate = AceA * e_AceA_kcat * ICT / e_AceA_Kict * (1 + ICT / e_AceA_Kict)^(e_AceA_n - 1) / ((1 + ICT / e_AceA_Kict)^e_AceA_n + e_AceA_L * (1 + PEP / e_AceA_Kpep + PG3 / e_AceA_Kpg3 + AKG / e_AceA_Kakg)^e_AceA_n)
   KEGG R00267, KEGG R00479
16. e_AceB: ACoA + GLX => MAL
   modifier: AceB (raises the rate)
   rate = AceB * e_AceB_kcat * GLX * ACoA / (e_AceB_Kglxacoa * e_AceB_Kacoa + e_AceB_Kacoa * GLX + e_AceB_Kglx * ACoA + GLX * ACoA)
   KEGG R00472
17. e_Acoa2act: ACoA => (nothing)
   modifiers: Acoa2act (raises the rate), PYR (raises the rate)
   rate = Acoa2act * e_Acoa2act_kcat * ACoA / e_Acoa2act_Kacoa * (1 + ACoA / e_Acoa2act_Kacoa)^(e_Acoa2act_n - 1) / ((1 + ACoA / e_Acoa2act_Kacoa)^e_Acoa2act_n + e_Acoa2act_L / (1 + PYR / e_Acoa2act_Kpyr)^e_Acoa2act_n)
   KEGG R00227
18. e_Acs: (nothing) => ACoA
   modifiers: ACT (raises the rate), Acs (raises the rate)
   rate = Acs * e_Acs_kcat * ACT / (ACT + e_Acs_Kact)
19. e_Akg2mal: AKG => MAL
   modifier: Akg2mal (raises the rate)
   rate = Akg2mal * e_Akg2mal_kcat * AKG / (AKG + e_Akg2mal_Kakg)
20. e_CAMPdegr: cAMP => (nothing)
   modifier: CAMPdegr (raises the rate)
   rate = e_CAMPdegr_kcat * CAMPdegr * cAMP / (cAMP + e_CAMPdegr_KcAMP)
21. e_Cya: (nothing) => cAMP
   modifiers: Cya (raises the rate), EIIA_P (raises the rate)
   rate = e_Cya_kcat * Cya * EIIA_P / (EIIA_P + e_Cya_KEIIA)
22. e_Emp: 0.5 FBP <=> PG3
   modifier: Emp (raises the rate)
   rate = (Emp * e_Emp_kcat_f * FBP / e_Emp_Kfbp - Emp * e_Emp_kcat_r * PG3 / e_Emp_Kpg3) / (1 + FBP / e_Emp_Kfbp + PG3 / e_Emp_Kpg3)
23. e_Eno: PG3 <=> PEP
   modifier: Eno (raises the rate)
   rate = (Eno * e_Eno_kcatf * PG3 / e_Eno_Kpg3 - Eno * e_Eno_kcatr * PEP / e_Eno_Kpep) / (1 + PG3 / e_Eno_Kpg3 + PEP / e_Eno_Kpep)
24. e_Fdp: FBP => G6P
   modifiers: Fdp (raises the rate), PEP
   rate = Fdp * e_Fdp_kcat * FBP / e_Fdp_Kfbp * (1 + FBP / e_Fdp_Kfbp)^(e_Fdp_n - 1) / ((1 + FBP / e_Fdp_Kfbp)^e_Fdp_n + e_Fdp_L / (1 + PEP / e_Fdp_Kpep)^e_Fdp_n)
25. e_GltA: ACoA + OAA => ICT
   modifiers: AKG (lowers the rate), GltA (raises the rate)
   rate = GltA * e_GltA_kcat * OAA * ACoA / ((1 + AKG / e_GltA_Kakg) * e_GltA_Koaaacoa * e_GltA_Kacoa + e_GltA_Kacoa * OAA + (1 + AKG / e_GltA_Kakg) * e_GltA_Koaa * ACoA + OAA * ACoA)
26. e_Icd: ICT => AKG
   modifiers: Icd (raises the rate), PEP (lowers the rate)
   rate = Icd * e_Icd_kcat * ICT / e_Icd_Kict * (1 + ICT / e_Icd_Kict)^(e_Icd_n - 1) / ((1 + ICT / e_Icd_Kict)^e_Icd_n + e_Icd_L * (1 + PEP / e_Icd_Kpep)^e_Icd_n)
27. e_Mdh: MAL => OAA
   modifier: Mdh (raises the rate)
   rate = Mdh * e_Mdh_kcat * MAL^e_Mdh_n / (MAL^e_Mdh_n + e_Mdh_Kmal^e_Mdh_n)
28. e_Me: MAL => PYR
   modifiers: ACoA (lowers the rate), Me (raises the rate), cAMP (lowers the rate)
   rate = Me * e_Me_kcat * MAL / e_Me_Kmal * (1 + MAL / e_Me_Kmal)^(e_Me_n - 1) / ((1 + MAL / e_Me_Kmal)^e_Me_n + e_Me_L * (1 + ACoA / e_Me_Kacoa + cAMP / e_Me_Kcamp)^e_Me_n)
29. e_PckA: OAA => PEP
   modifier: PckA (raises the rate)
   rate = PckA * e_PckA_kcat * OAA / (OAA + e_PckA_Koaa * (1 + PEP / e_PckA_Kpep))
30. e_Pdh: PYR => ACoA
   modifiers: GLX, Pdh (raises the rate)
   rate = Pdh * e_Pdh_kcat * PYR / e_Pdh_Kpyr * (1 + PYR / e_Pdh_Kpyr)^(e_Pdh_n - 1) / ((1 + PYR / e_Pdh_Kpyr)^e_Pdh_n + e_Pdh_L * (1 + GLX / e_Pdh_Kglx + PYR / e_Pdh_KpyrI)^e_Pdh_n)
31. e_PfkA: G6P => FBP
   modifiers: PEP (lowers the rate), PfkA (raises the rate)
   rate = PfkA * e_PfkA_kcat * G6P / e_PfkA_Kg6p * (1 + G6P / e_PfkA_Kg6p)^(e_PfkA_n - 1) / ((1 + G6P / e_PfkA_Kg6p)^e_PfkA_n + e_PfkA_L * (1 + PEP / e_PfkA_Kpep)^e_PfkA_n)
32. e_Ppc: PEP => OAA
   modifiers: FBP (raises the rate), Ppc (raises the rate)
   rate = Ppc * e_Ppc_kcat * PEP / e_Ppc_Kpep * (1 + PEP / e_Ppc_Kpep)^(e_Ppc_n - 1) / ((1 + PEP / e_Ppc_Kpep)^e_Ppc_n + e_Ppc_L / (1 + FBP / e_Ppc_Kfbp)^e_Ppc_n)
33. e_PpsA: PYR => PEP
   modifier: PpsA (raises the rate)
   rate = PpsA * e_PpsA_kcat * PYR / e_PpsA_Kpyr * (1 + PYR / e_PpsA_Kpyr)^(e_PpsA_n - 1) / ((1 + PYR / e_PpsA_Kpyr)^e_PpsA_n + e_PpsA_L * (1 + PEP / e_PpsA_Kpep)^e_PpsA_n)
34. e_PykF: PEP => PYR
   modifiers: FBP (raises the rate), PykF (raises the rate)
   rate = PykF * e_PykF_kcat * PEP / e_PykF_Kpep * (1 + PEP / e_PykF_Kpep)^(e_PykF_n - 1) / ((1 + PEP / e_PykF_Kpep)^e_PykF_n + e_PykF_L / (1 + FBP / e_PykF_Kfbp)^e_PykF_n)
35. g_aceA: (nothing) => AceA
   modifiers: ACT (raises the rate), Cra (raises the rate), CrpcAMP (lowers the rate), GLC (raises the rate), GLX, IclR (raises the rate), PYR (lowers the rate)
   rate = bm_k_expr * mu * ((1 - Cra / (Cra + g_aceBAK_Kcra)) * g_aceBAK_vcra_unbound + Cra / (Cra + g_aceBAK_Kcra) * g_aceBAK_vcra_bound + (1 - CrpcAMP / (CrpcAMP + g_aceBAK_Kcrp)) * g_aceBAK_vcrp_unbound + CrpcAMP / (CrpcAMP + g_aceBAK_Kcrp) * g_aceBAK_vcrp_bound + g_aceBAK_kcat_iclr * IclR * (1 - g_aceBAK_DNA / g_aceBAK_KDNA * (1 + PYR / g_aceBAK_KPprime) / (1 + GLX / g_aceBAK_KG * (1 + GLX / g_aceBAK_KG) / g_aceBAK_L + g_aceBAK_DNA / g_aceBAK_KDNA + PYR / g_aceBAK_KP + g_aceBAK_DNA * PYR / g_aceBAK_KDNA / g_aceBAK_KPprime)))
36. g_aceB: (nothing) => AceB
   modifiers: ACT (raises the rate), Cra (raises the rate), CrpcAMP (lowers the rate), GLC (raises the rate), GLX, IclR (raises the rate), PYR (lowers the rate)
   rate = g_aceBAK_aceBfactor * bm_k_expr * mu * ((1 - Cra / (Cra + g_aceBAK_Kcra)) * g_aceBAK_vcra_unbound + Cra / (Cra + g_aceBAK_Kcra) * g_aceBAK_vcra_bound + (1 - CrpcAMP / (CrpcAMP + g_aceBAK_Kcrp)) * g_aceBAK_vcrp_unbound + CrpcAMP / (CrpcAMP + g_aceBAK_Kcrp) * g_aceBAK_vcrp_bound + g_aceBAK_kcat_iclr * IclR * (1 - g_aceBAK_DNA / g_aceBAK_KDNA * (1 + PYR / g_aceBAK_KPprime) / (1 + GLX / g_aceBAK_KG * (1 + GLX / g_aceBAK_KG) / g_aceBAK_L + g_aceBAK_DNA / g_aceBAK_KDNA + PYR / g_aceBAK_KP + g_aceBAK_DNA * PYR / g_aceBAK_KDNA / g_aceBAK_KPprime)))
37. g_aceK: (nothing) => AceK
   modifiers: ACT (raises the rate), Cra (raises the rate), CrpcAMP (lowers the rate), GLC (raises the rate), GLX, IclR (raises the rate), PYR (lowers the rate)
   rate = g_aceBAK_aceKfactor * bm_k_expr * mu * ((1 - Cra / (Cra + g_aceBAK_Kcra)) * g_aceBAK_vcra_unbound + Cra / (Cra + g_aceBAK_Kcra) * g_aceBAK_vcra_bound + (1 - CrpcAMP / (CrpcAMP + g_aceBAK_Kcrp)) * g_aceBAK_vcrp_unbound + CrpcAMP / (CrpcAMP + g_aceBAK_Kcrp) * g_aceBAK_vcrp_bound + g_aceBAK_kcat_iclr * IclR * (1 - g_aceBAK_DNA / g_aceBAK_KDNA * (1 + PYR / g_aceBAK_KPprime) / (1 + GLX / g_aceBAK_KG * (1 + GLX / g_aceBAK_KG) / g_aceBAK_L + g_aceBAK_DNA / g_aceBAK_KDNA + PYR / g_aceBAK_KP + g_aceBAK_DNA * PYR / g_aceBAK_KDNA / g_aceBAK_KPprime)))
38. g_acoa2act: (nothing) => Acoa2act
   rate = 0
39. g_acs: (nothing) => Acs
   modifiers: ACT (raises the rate), CrpcAMP (raises the rate), GLC (raises the rate)
   rate = bm_k_expr * mu * ((1 - CrpcAMP^g_acs_n / (CrpcAMP^g_acs_n + g_acs_Kcrp^g_acs_n)) * g_acs_vcrp_unbound + CrpcAMP^g_acs_n / (CrpcAMP^g_acs_n + g_acs_Kcrp^g_acs_n) * g_acs_vcrp_bound)
40. g_akg2mal: (nothing) => Akg2mal
   modifiers: ACT (raises the rate), CrpcAMP (raises the rate), GLC (raises the rate)
   rate = bm_k_expr * mu * ((1 - CrpcAMP^g_akg2mal_n / (CrpcAMP^g_akg2mal_n + g_akg2mal_Kcrp^g_akg2mal_n)) * g_akg2mal_vcrp_unbound + CrpcAMP^g_akg2mal_n / (CrpcAMP^g_akg2mal_n + g_akg2mal_Kcrp^g_akg2mal_n) * g_akg2mal_vcrp_bound)
41. g_cAMPdegr: (nothing) => CAMPdegr
   rate = 0
42. g_cra: (nothing) => Cra
   rate = 0
43. g_crp: (nothing) => Crp
   rate = 0
44. g_cya: (nothing) => Cya
   rate = 0
45. g_emp: (nothing) => Emp
   modifiers: ACT (raises the rate), Cra (lowers the rate), CrpcAMP (raises the rate), GLC (raises the rate)
   rate = bm_k_expr * mu * ((1 - Cra / (Cra + g_emp_Kcra)) * g_emp_vcra_unbound + Cra / (Cra + g_emp_Kcra) * g_emp_vcra_bound + (1 - CrpcAMP / (CrpcAMP + g_emp_Kcrp)) * g_emp_vcrp_unbound + CrpcAMP / (CrpcAMP + g_emp_Kcrp) * g_emp_vcrp_bound)
46. g_eno: (nothing) => Eno
   modifiers: ACT (raises the rate), Cra (lowers the rate), GLC (raises the rate)
   rate = bm_k_expr * mu * ((1 - Cra / (Cra + g_eno_Kcra)) * g_eno_vcra_unbound + Cra / (Cra + g_eno_Kcra) * g_eno_vcra_bound)
47. g_fdp: (nothing) => Fdp
   modifiers: ACT (raises the rate), Cra (raises the rate), GLC (raises the rate)
   rate = bm_k_expr * mu * ((1 - Cra / (Cra + g_fdp_Kcra)) * g_fdp_vcra_unbound + Cra / (Cra + g_fdp_Kcra) * g_fdp_vcra_bound)
48. g_gltA: (nothing) => GltA
   modifiers: ACT (raises the rate), CrpcAMP (raises the rate), GLC (raises the rate)
   rate = bm_k_expr * mu * ((1 - CrpcAMP^g_gltA_n / (CrpcAMP^g_gltA_n + g_gltA_Kcrp^g_gltA_n)) * g_gltA_vcrp_unbound + CrpcAMP^g_gltA_n / (CrpcAMP^g_gltA_n + g_gltA_Kcrp^g_gltA_n) * g_gltA_vcrp_bound)
49. g_icd: (nothing) => Icd
   modifiers: ACT (raises the rate), Cra (raises the rate), GLC (raises the rate)
   rate = bm_k_expr * mu * ((1 - Cra / (Cra + g_icd_Kcra)) * g_icd_vcra_unbound + Cra / (Cra + g_icd_Kcra) * g_icd_vcra_bound)
50. g_iclr: (nothing) => IclR
   rate = 0
51. g_mdh: (nothing) => Mdh
   modifiers: ACT (raises the rate), CrpcAMP (raises the rate), GLC (raises the rate)
   rate = bm_k_expr * mu * ((1 - CrpcAMP / (CrpcAMP + g_mdh_Kcrp)) * g_mdh_vcrp_unbound + CrpcAMP / (CrpcAMP + g_mdh_Kcrp) * g_mdh_vcrp_bound)
52. g_me: (nothing) => Me
   modifiers: ACT (raises the rate), GLC (lowers the rate)
   rate = (mu + d_k_degr) * SS_Me
53. g_pckA: (nothing) => PckA
   modifiers: ACT (raises the rate), Cra (raises the rate), GLC (raises the rate)
   rate = bm_k_expr * mu * ((1 - Cra / (Cra + g_pckA_Kcra)) * g_pckA_vcra_unbound + Cra / (Cra + g_pckA_Kcra) * g_pckA_vcra_bound)
54. g_pdh: (nothing) => Pdh
   modifiers: ACT (raises the rate), GLC (raises the rate), PdhR (lowers the rate)
   rate = bm_k_expr * mu * ((1 - PdhR / (PdhR + g_pdh_Kpdhr)) * g_pdh_vpdhr_unbound + PdhR / (PdhR + g_pdh_Kpdhr) * g_pdh_vpdhr_bound)
55. g_pdhr: (nothing) => PdhR
   rate = 0
56. g_pfkA: (nothing) => PfkA
   modifiers: ACT (raises the rate), Cra (lowers the rate), GLC (raises the rate)
   rate = bm_k_expr * mu * ((1 - Cra / (Cra + g_pfkA_Kcra)) * g_pfkA_vcra_unbound + Cra / (Cra + g_pfkA_Kcra) * g_pfkA_vcra_bound)
57. g_ppc: (nothing) => Ppc
   modifiers: ACT (raises the rate), GLC (raises the rate)
   rate = (mu + d_k_degr) * SS_Ppc
58. g_ppsA: (nothing) => PpsA
   modifiers: ACT (raises the rate), Cra (raises the rate), GLC (raises the rate)
   rate = bm_k_expr * mu * ((1 - Cra / (Cra + g_ppsA_Kcra)) * g_ppsA_vcra_unbound + Cra / (Cra + g_ppsA_Kcra) * g_ppsA_vcra_bound)
59. g_pykF: (nothing) => PykF
   modifiers: ACT (raises the rate), Cra (lowers the rate), GLC (raises the rate)
   rate = bm_k_expr * mu * ((1 - Cra / (Cra + g_pykF_Kcra)) * g_pykF_vcra_unbound + Cra / (Cra + g_pykF_Kcra) * g_pykF_vcra_bound)
60. g_EIIA: (nothing) => EIIA
   rate = 0
61. g_EIICB: (nothing) => EIICB
   rate = 0
62. d_AceA: AceA => (nothing)
   modifiers: ACT (raises the rate), GLC (raises the rate)
   rate = (mu + d_k_degr) * AceA
63. d_AceB: AceB => (nothing)
   modifiers: ACT (raises the rate), GLC (raises the rate)
   rate = (mu + d_k_degr) * AceB
64. d_AceK: AceK => (nothing)
   modifiers: ACT (raises the rate), GLC (raises the rate)
   rate = (mu + d_k_degr) * AceK
65. d_Acoa2act: Acoa2act => (nothing)
   rate = 0
66. d_Acs: Acs => (nothing)
   modifiers: ACT (raises the rate), GLC (raises the rate)
   rate = (mu + d_k_degr) * Acs
67. d_Akg2mal: Akg2mal => (nothing)
   modifiers: ACT (raises the rate), GLC (raises the rate)
   rate = (mu + d_k_degr) * Akg2mal
68. d_CAMPdegr: CAMPdegr => (nothing)
   rate = 0
69. d_Cra: Cra => (nothing)
   rate = 0
70. d_CraFBP: CraFBP => (nothing)
   rate = 0
71. d_Crp: Crp => (nothing)
   rate = 0
72. d_CrpcAMP: CrpcAMP => (nothing)
   rate = 0
73. d_Cya: Cya => (nothing)
   rate = 0
74. d_Emp: Emp => (nothing)
   modifiers: ACT (raises the rate), GLC (raises the rate)
   rate = (mu + d_k_degr) * Emp
75. d_Eno: Eno => (nothing)
   modifiers: ACT (raises the rate), GLC (raises the rate)
   rate = (mu + d_k_degr) * Eno
76. d_Fdp: Fdp => (nothing)
   modifiers: ACT (raises the rate), GLC (raises the rate)
   rate = (mu + d_k_degr) * Fdp
77. d_GltA: GltA => (nothing)
   modifiers: ACT (raises the rate), GLC (raises the rate)
   rate = (mu + d_k_degr) * GltA
78. d_Icd: Icd => (nothing)
   modifiers: ACT (raises the rate), GLC (raises the rate)
   rate = (mu + d_k_degr) * Icd
79. d_Icd_P: Icd_P => (nothing)
   modifiers: ACT (raises the rate), GLC (raises the rate)
   rate = (mu + d_k_degr) * Icd_P
80. d_IclR: IclR => (nothing)
   rate = 0
81. d_Mdh: Mdh => (nothing)
   modifiers: ACT (raises the rate), GLC (raises the rate)
   rate = (mu + d_k_degr) * Mdh
82. d_Me: Me => (nothing)
   modifiers: ACT (raises the rate), GLC (raises the rate)
   rate = (mu + d_k_degr) * Me
83. d_PckA: PckA => (nothing)
   modifiers: ACT (raises the rate), GLC (raises the rate)
   rate = (mu + d_k_degr) * PckA
84. d_Pdh: Pdh => (nothing)
   modifiers: ACT (raises the rate), GLC (raises the rate)
   rate = (mu + d_k_degr) * Pdh
85. d_PdhR: PdhR => (nothing)
   rate = 0
86. d_PdhRPYR: PdhRPYR => (nothing)
   rate = 0
87. d_PfkA: PfkA => (nothing)
   modifiers: ACT (raises the rate), GLC (raises the rate)
   rate = (mu + d_k_degr) * PfkA
88. d_Ppc: Ppc => (nothing)
   modifiers: ACT (raises the rate), GLC (raises the rate)
   rate = (mu + d_k_degr) * Ppc
89. d_PpsA: PpsA => (nothing)
   modifiers: ACT (raises the rate), GLC (raises the rate)
   rate = (mu + d_k_degr) * PpsA
90. d_PykF: PykF => (nothing)
   modifiers: ACT (raises the rate), GLC (raises the rate)
   rate = (mu + d_k_degr) * PykF
91. d_EIIA: EIIA => (nothing)
   rate = 0
92. d_EIIA_P: EIIA_P => (nothing)
   rate = 0
93. d_EIICB: EIICB => (nothing)
   rate = 0
94. d_ACoA: ACoA => (nothing)
   modifiers: ACT (raises the rate), GLC (raises the rate)
   rate = mu * ACoA
95. d_AKG: AKG => (nothing)
   modifiers: ACT (raises the rate), GLC (raises the rate)
   rate = mu * AKG
96. d_cAMP: cAMP => (nothing)
   modifiers: ACT (raises the rate), GLC (raises the rate)
   rate = mu * cAMP
97. d_FBP: FBP => (nothing)
   modifiers: ACT (raises the rate), GLC (raises the rate)
   rate = mu * FBP
98. d_G6P: G6P => (nothing)
   modifiers: ACT (raises the rate), GLC (raises the rate)
   rate = mu * G6P
99. d_GLX: GLX => (nothing)
   modifiers: ACT (raises the rate), GLC (raises the rate)
   rate = mu * GLX
100. d_ICT: ICT => (nothing)
   modifiers: ACT (raises the rate), GLC (raises the rate)
   rate = mu * ICT
101. d_MAL: MAL => (nothing)
   modifiers: ACT (raises the rate), GLC (raises the rate)
   rate = mu * MAL
102. d_OAA: OAA => (nothing)
   modifiers: ACT (raises the rate), GLC (raises the rate)
   rate = mu * OAA
103. d_PEP: PEP => (nothing)
   modifiers: ACT (raises the rate), GLC (raises the rate)
   rate = mu * PEP
104. d_PG3: PG3 => (nothing)
   modifiers: ACT (raises the rate), GLC (raises the rate)
   rate = mu * PG3
105. d_PYR: PYR => (nothing)
   modifiers: ACT (raises the rate), GLC (raises the rate)
   rate = mu * PYR
106. env_growth: (nothing) => BM
   modifiers: ACT (raises the rate), GLC (raises the rate)
   rate = BM * mu
107. env_GLCup: GLC => (nothing)
   modifiers: BM (raises the rate), EIIA_P (raises the rate), EIICB (raises the rate)
   rate = env_uc * env_M_GLC * BM * pts_k4 * EIICB * EIIA_P * GLC / ((pts_KEIIA + EIIA_P) * (pts_Kglc + GLC))
108. env_ACTup: ACT => (nothing)
   modifiers: Acs (raises the rate), BM (raises the rate)
   rate = env_uc * env_M_ACT * BM * Acs * e_Acs_kcat * ACT / (ACT + e_Acs_Kact)
109. env_ACTex: (nothing) => ACT
   modifiers: ACoA (raises the rate), Acoa2act (raises the rate), BM (raises the rate), PYR (raises the rate)
   rate = env_uc * env_M_ACT * BM * Acoa2act * e_Acoa2act_kcat * ACoA / e_Acoa2act_Kacoa * (1 + ACoA / e_Acoa2act_Kacoa)^(e_Acoa2act_n - 1) / ((1 + ACoA / e_Acoa2act_Kacoa)^e_Acoa2act_n + e_Acoa2act_L / (1 + PYR / e_Acoa2act_Kpyr)^e_Acoa2act_n)

Rules and equations
- alphaGLC = GLC / (GLC + pts_Kglc)
- alphaACT = ACT / (ACT + e_Acs_Kact) * (1 - GLC / (GLC + pts_Kglc))
- mu = alphaGLC * bm_muGLC + alphaACT * bm_muACT
- k_bm_ACoA = alphaGLC * bm_GLC_ACoA + alphaACT * bm_ACT_ACoA
- k_bm_AKG = alphaGLC * bm_GLC_AKG + alphaACT * bm_ACT_AKG
- k_bm_G6P = alphaGLC * bm_GLC_G6P + alphaACT * bm_ACT_G6P
- k_bm_OAA = alphaGLC * bm_GLC_OAA + alphaACT * bm_ACT_OAA
- k_bm_PEP = alphaGLC * bm_GLC_PEP + alphaACT * bm_ACT_PEP
- k_bm_PG3 = alphaGLC * bm_GLC_PG3 + alphaACT * bm_ACT_PG3
- k_bm_PYR = alphaGLC * bm_GLC_PYR + alphaACT * bm_ACT_PYR
- SS_Me = alphaGLC * 0.000999714 + alphaACT * 0.00339935
- SS_Ppc = alphaGLC * 0.000999714 + alphaACT * 0.000279893

Parameters
env_M_ACT = 60.05; env_M_GLC = 180.156; env_uc = 9.5e-07; e_AceA_kcat = 614; e_AceA_n = 4; e_AceA_L = 50100; e_AceA_Kict = 0.022; e_AceA_Kpep = 0.055; e_AceA_Kpg3 = 0.72; e_AceA_Kakg = 0.827; e_AceB_kcat = 47.8; e_AceB_Kglx = 0.95
e_AceB_Kacoa = 0.755; e_AceB_Kglxacoa = 0.719; e_AceK_kcat_ki = 3.4e+12; e_AceK_kcat_ph = 1.7e+09; e_AceK_n = 2; e_AceK_L = 1e+08; e_AceK_Kicd = 0.043; e_AceK_Kicd_P = 0.643; e_AceK_Kpep = 0.539; e_AceK_Kpyr = 0.038; e_AceK_Koaa = 0.173; e_AceK_Kglx = 0.866
e_AceK_Kakg = 0.82; e_AceK_Kpg3 = 1.57; e_AceK_Kict = 0.137; e_Acoa2act_kcat = 3079; e_Acoa2act_n = 2; e_Acoa2act_L = 639000; e_Acoa2act_Kacoa = 0.022; e_Acoa2act_Kpyr = 0.022; e_Acs_kcat = 340; e_Acs_Kact = 0.001; e_Akg2mal_kcat = 1530; e_Akg2mal_Kakg = 0.548
e_CAMPdegr_kcat = 1000; e_CAMPdegr_KcAMP = 0.1; e_Cya_kcat = 993; e_Cya_KEIIA = 0.0017; e_Emp_kcat_f = 1000; e_Emp_kcat_r = 848; e_Emp_Kfbp = 5.92; e_Emp_Kpg3 = 16.6; e_Eno_kcatf = 695; e_Eno_kcatr = 522; e_Eno_Kpg3 = 4.76; e_Eno_Kpep = 1.11
e_Fdp_kcat = 192; e_Fdp_n = 4; e_Fdp_L = 4e+06; e_Fdp_Kfbp = 0.003; e_Fdp_Kpep = 0.3; e_GltA_kcat = 1614; e_GltA_Koaa = 0.029; e_GltA_Kacoa = 0.212; e_GltA_Koaaacoa = 0.029; e_GltA_Kakg = 0.63; e_Icd_kcat = 695; e_Icd_n = 2
e_Icd_L = 127; e_Icd_Kict = 0.00016; e_Icd_Kpep = 0.334; e_Mdh_kcat = 773; e_Mdh_n = 1.7; e_Mdh_Kmal = 10.1; e_Me_kcat = 1879; e_Me_n = 1.33; e_Me_L = 104000; e_Me_Kmal = 0.00624; e_Me_Kacoa = 3.64; e_Me_Kcamp = 6.54
e_PckA_kcat = 55.5; e_PckA_Koaa = 0.184; e_PckA_Kpep = 1000; e_Pdh_kcat = 1179; e_Pdh_n = 2.65; e_Pdh_L = 3.4; e_Pdh_Kpyr = 0.128; e_Pdh_KpyrI = 0.231; e_Pdh_Kglx = 0.218; e_PfkA_kcat = 908000; e_PfkA_n = 4; e_PfkA_L = 9.5e+07
e_PfkA_Kg6p = 0.022; e_PfkA_Kpep = 0.138; e_Ppc_kcat = 5635; e_Ppc_n = 3; e_Ppc_L = 5.2e+06; e_Ppc_Kpep = 0.048; e_Ppc_Kfbp = 0.408; e_PpsA_kcat = 1.32; e_PpsA_n = 2; e_PpsA_L = 1e-79; e_PpsA_Kpyr = 0.00177; e_PpsA_Kpep = 0.001
e_PykF_kcat = 5749; e_PykF_n = 4; e_PykF_L = 100000; e_PykF_Kpep = 5; e_PykF_Kfbp = 0.413; pts_k1 = 116; pts_km1 = 46.3; pts_k4 = 2520; pts_KEIIA = 0.0085; pts_Kglc = 0.0012; tf_Cra_scale = 100; tf_Cra_kfbp = 1.36
tf_Cra_n = 2; tf_Crp_scale = 1e+08; tf_Crp_kcamp = 0.895; tf_Crp_n = 1; tf_PdhR_scale = 100; tf_PdhR_kpyr = 0.164; tf_PdhR_n = 1; g_aceBAK_vcra_unbound = 1.9e-09; g_aceBAK_vcra_bound = 2e-06; g_aceBAK_Kcra = 0.00365; g_aceBAK_aceBfactor = 0.3; g_aceBAK_aceKfactor = 0.03
g_aceBAK_KDNA = 2.19; g_aceBAK_KP = 0.897; g_aceBAK_KPprime = 0.00301; g_aceBAK_KG = 0.00488; g_aceBAK_L = 923; g_aceBAK_kcat_iclr = 0.00093; g_aceBAK_DNA = 1; g_aceBAK_vcrp_bound = 2.3e-10; g_aceBAK_vcrp_unbound = 2e-08; g_aceBAK_Kcrp = 0.341; g_acs_vcrp_unbound = 0; g_acs_vcrp_bound = 1.2e-06
g_acs_n = 2.31; g_acs_Kcrp = 0.0047; g_akg2mal_vcrp_unbound = 0; g_akg2mal_vcrp_bound = 1.4e-06; g_akg2mal_Kcrp = 0.091; g_akg2mal_n = 0.74; g_emp_vcra_unbound = 6.2e-07; g_emp_vcra_bound = 0; g_emp_Kcra = 0.09; g_emp_vcrp_unbound = 0; g_emp_vcrp_bound = 4.7e-07; g_emp_Kcrp = 0.012
g_eno_vcra_unbound = 6.8e-07; g_eno_vcra_bound = 0; g_eno_Kcra = 0.016; g_fdp_vcra_unbound = 0; g_fdp_vcra_bound = 4.5e-08; g_fdp_Kcra = 0.00118; g_gltA_vcrp_unbound = 0; g_gltA_vcrp_bound = 2.3e-06; g_gltA_Kcrp = 0.04; g_gltA_n = 1.07; g_icd_vcra_unbound = 1.1e-07; g_icd_vcra_bound = 8.5e-07
g_icd_Kcra = 0.00117; g_mdh_vcrp_unbound = 0; g_mdh_vcrp_bound = 9.1e-06; g_mdh_Kcrp = 0.06; g_pckA_vcra_unbound = 0; g_pckA_vcra_bound = 2.5e-06; g_pckA_Kcra = 0.00535; g_pdh_vpdhr_unbound = 3.6e-07; g_pdh_vpdhr_bound = 1.3e-09; g_pdh_Kpdhr = 0.0034; g_pfkA_vcra_unbound = 8.2e-07; g_pfkA_vcra_bound = 6.6e-09
g_pfkA_Kcra = 6.3e-07; g_ppsA_vcra_unbound = 0; g_ppsA_vcra_bound = 3.3e-06; g_ppsA_Kcra = 0.017; g_pykF_vcra_unbound = 3.9e-07; g_pykF_vcra_bound = 2.1e-09; g_pykF_Kcra = 0.0023; d_k_degr = 2.8e-05; bm_k_expr = 20000; bm_muACT = 5.6e-05; bm_muGLC = 0.00018; bm_GLC_ACoA = 1.88
bm_GLC_AKG = 0.978; bm_GLC_G6P = 0.154; bm_GLC_OAA = 6.4; bm_GLC_PEP = 0.423; bm_GLC_PG3 = 0.049; bm_GLC_PYR = 0.553; bm_ACT_ACoA = 0.108; bm_ACT_AKG = 0.056; bm_ACT_G6P = 0.076; bm_ACT_OAA = 1.43; bm_ACT_PEP = 0.047; bm_ACT_PG3 = 0.066
bm_ACT_PYR = 5.185; shift1 = 8.15 hours; shift2 = 27.85 hours; GLC_1 = 0 gram per litre; GLC_2 = 3 gram per litre; ACT_1 = 5 gram per litre; ACT_2 = 3 gram per litre; BM_1 = 0.03; BM_2 = 0.0005

Events
- first shift: when time >= 3600 * shift1, set GLC = GLC_1, ACT = ACT_1, BM = BM_1
- second shift: when time >= 3600 * shift2, set GLC = GLC_2, ACT = ACT_2, BM = BM_2